Pathway figure: Calpain-1 deletion impairs mGluR-dependent LTD and fear memory extinction
Paper: Calpain-1 deletion impairs mGluR-dependent LTD and fear memory extinction. Guoqi Zhu, et al. Sci Rep. 2017;7:42788. PMC5311935, F7

Caption: In the proposed model, mGluR1/5 stimulation activates calpain-1 following calcium entry through T-type voltage dependent calcium channel. Calpain-1 degrades the B56α subunit of PP2A, which results in decreased PP2A activity and stimulation of the Akt/mTOR/S6 pathway, leading to increase in Arc and PSD95 synthesis. Increased synaptic levels of Arc and PSD95 facilitate endocytosis of GluA1-containing AMPA receptors, producing LTD. In calpain-1 KO mice, the lack of B56α degradation in response to mGluR1/5 stimulation prevents activation of this signaling pathway, which results in LTD impairment. Application of a PP2A inhibitor substitutes for calpain-1 activation, and therefore reverses the impairment in LTD and the associated changes in Arc and PSD95.
